MNXR160779: Phosphatidylinositol 3-phosphatase (18:2(9Z,12Z)/18:2(9Z,12Z))

Reaction: Phosphatidylinositol(18:2(9Z,12Z)/18:2(9Z,12Z)) + phosphate = 1-Phosphatidyl-1D-myo-inositol 3-phosphate(18:2(9Z,12Z)/18:2(9Z,12Z)) + H2O
Not balanced or not checked.
Compounds:
- Phosphatidylinositol(18:2(9Z,12Z)/18:2(9Z,12Z)) (MNXM1093616; biggM:pail182_9_12)
- phosphate (MNXM9; chebi:43474), HO4P, charge -2, SMILES [H]OP(=O)([O-])[O-]
- 1-Phosphatidyl-1D-myo-inositol 3-phosphate(18:2(9Z,12Z)/18:2(9Z,12Z)) (MNXM1093636; biggM:pail3p182_9_12)
- H2O (WATER; mnx:WATER), H2O, charge 0, SMILES [H]O[H]

The same reaction in each source database:
- BiGG PIP3P_LNA_LNA_c (Phosphatidylinositol 3-phosphatase (18:2(9Z,12Z)/18:2(9Z,12Z))): Phosphate + Phosphatidylinositol(18:2(9Z,12Z)/18:2(9Z,12Z)) = H2O H2O + 1-Phosphatidyl-1D-myo-inositol 3-phosphate(18:2(9Z,12Z)/18:2(9Z,12Z))
